Bridge-like Lipid Transfer Protein (BLTP)
Organism: Homo sapiens
Source: TCDB, family

Members (4):
- BLTP3A, BLTP3B, VPS13A, VPS13B